Organism: Mus musculus
Source: PhosphoSitePlus regulatory sites

Modified sites with a known effect (4):
- S245 phosphorylation: NQSMDTGsPAELSPT | function: protein stabilization; molecular association, regulation; enzymatic activity, induced | process: apoptosis, induced; transcription, induced; signaling pathway regulation | note: increase MELK stability and activity;  regulate  ASK1/TGF-beta/p53 signaling pathways | PMID 29700281
- T324 phosphorylation: SNVNRNAtVEMTRRH | domain MH2 | function: activity, inhibited | process: cell differentiation, inhibited | PMID 28400474
- S465 phosphorylation: SPSVRCSsMS_____ | function: molecular association, regulation; intracellular localization | process: carcinogenesis, induced; cell growth, induced; cell motility, induced; cell growth, inhibited; cell differentiation, induced; transcription, induced; signaling pathway regulation | protein binding: SMAD4 (induced) | PMID 32122971; 34655614; 34799661; 35538070; 37350664
- S467 phosphorylation: SVRCSSMs_______ | function: molecular association, regulation; intracellular localization | process: carcinogenesis, induced; cell growth, induced; cell motility, induced; cell growth, inhibited; cell differentiation, induced; transcription, induced; signaling pathway regulation | protein binding: SMAD4 (induced) | PMID 32122971; 34655614; 34799661; 35538070; 37350664

Protein: Smad2 (SMAD family member 2)
Protein type: DNA-binding; Transcription factor
UniProt: Q62432
